Polypeptide chain elongation in Edwardsiella ictaluri (strain 93-146)

Class: Protein biosynthesis

Member: Elongation factor protein EfpL, gene efpL (NT01EI_2577), UniProt C5BG23
  Location: Cytoplasm
  Function: Involved in peptide bond synthesis. Alleviates ribosome stalling at di-proline-containing sequences; in rare cases stalled nascent peptides lacking di-Pro can also be rescued.
  Evidence for the pathway: by sequence model
